Pathway: pyridoxine 5'-phosphate biosynthesis
Organism: Synechococcus sp. (strain JA-3-3Ab) (Cyanobacteria bacterium Yellowstone A-Prime)

Class: Cofactor biosynthesis

Sub-pathway: pyridoxine 5'-phosphate from D-erythrose 4-phosphate
Step 4 of 5: 4-hydroxythreonine-4-phosphate dehydrogenase, gene pdxA (CYA_2324), UniProt Q2JSC8, EC 1.1.1.262
  4-(phosphooxy)-L-threonine + NAD(+) = 3-amino-2-oxopropyl phosphate + CO2 + NADH [RHEA:32275]
  Cofactors: a divalent metal cation
  Location: Cytoplasm
  Function: Catalyzes the NAD(P)-dependent oxidation of 4-(phosphooxy)-L-threonine (HTP) into 2-amino-3-oxo-4-(phosphooxy)butyric acid which spontaneously decarboxylates to form 3-amino-2-oxopropyl phosphate (AHAP).
  Evidence for the pathway: by sequence model
Step 5 of 5: Pyridoxine 5'-phosphate synthase, gene pdxJ (CYA_2272), UniProt Q2JSG7, EC 2.6.99.2
  3-amino-2-oxopropyl phosphate + 1-deoxy-D-xylulose 5-phosphate = pyridoxine 5'-phosphate + phosphate + 2 H2O + H(+) [RHEA:15265]
  Location: Cytoplasm
  Evidence for the pathway: by sequence model
